A KEGG ortholog group

Reactions catalysed
Isoquercitrin + UDP-L-rhamnose <=> Rutin + UDP (R04900)
Kaempferol 3-O-glucoside + UDP-L-rhamnose <=> Kaempferol-3-O-rutinoside + UDP (R12046)

Pathways
Flavone and flavonol biosynthesis (map00944)
Metabolic pathways (map01100)
Biosynthesis of secondary metabolites (map01110)

Functional classification
Enzymes > 2. Transferases > 2.4  Glycosyltransferases > 2.4.1  Hexosyltransferases > 2.4.1.159  this ortholog
Glycosyltransferase reactions [br08203.html] > Other reactions

Name of this ortholog: flavonol-3-O-glucoside L-rhamnosyltransferase
KEGG ortholog K22772
Symbol: FG2
EC: 2.4.1.159

Genes in model organisms
Oryza sativa japonica (Japanese rice): 136351106, 4350462

Cross-references
GO: 0047230
CAZy: GT1

References
Rojas Rodas F et al. Linkage mapping, molecular cloning and functional analysis of soybean gene Fg2 encoding flavonol 3-O-glucoside (1 --> 6) rhamnosyltransferase. Plant Mol Biol 84:287-300 (2014) PMID:24072327
